Relations of Homo sapiens MIR1225 in Comparative Toxicogenomics Database, through Pathway Commons

MIR1225 is affected by Silver [PMID 24974767]; arecoline [PMID 21750350]; potassium bromate [PMID 30559759].